1-acyl-sn-glycero-3-phospho-(1'-sn-glycerol) + an acyl-CoA = a 1,2-diacyl-sn-glycero-3-phospho-(1'-sn-glycerol) + CoA
Rhea reaction RHEA:33203

Left side:
- 1-acyl-sn-glycero-3-phospho-(1'-sn-glycerol) [1-acyl-sn-glycero-3-phospho-(1'-sn-glycerol)(1−)]: CHEBI:64840; formula C7H13O9PR, charge -1; SMILES *C(=O)OC[C@@H](O)COP(=O)([O-])OC[C@@H](O)CO
- an acyl-CoA [acyl-CoA(4−)]: CHEBI:58342; formula C22H31N7O17P3SR, charge -4; SMILES [1*]C(=O)SCCNC(=O)CCNC(=O)[C@H](O)C(C)(C)COP(=O)([O-])OP(=O)([O-])OC[C@H]1O[C@@H](n2cnc3c(N)ncnc32)[C@H](O)[C@@H]1OP(=O)([O-])[O-]
Right side:
- a 1,2-diacyl-sn-glycero-3-phospho-(1'-sn-glycerol) [1,2-diacyl-sn-glycero-3-phospho-(1'-sn-glycerol)(1−)]: CHEBI:64716; formula C8H12O10PR2, charge -1; SMILES *C(=O)OC[C@H](COP(=O)([O-])OC[C@@H](O)CO)OC(*)=O
- CoA [coenzyme A(4−)]: CHEBI:57287; formula C21H32N7O16P3S, charge -4; SMILES CC(C)(COP(=O)([O-])OP(=O)([O-])OC[C@H]1O[C@@H](n2cnc3c(N)ncnc32)[C@H](O)[C@@H]1OP(=O)([O-])[O-])[C@@H](O)C(=O)NCCC(=O)NCCS
Reaction SMILES (left to right): *C(=O)OC[C@@H](O)COP(=O)([O-])OC[C@@H](O)CO.[1*]C(=O)SCCNC(=O)CCNC(=O)[C@H](O)C(C)(C)COP(=O)([O-])OP(=O)([O-])OC[C@H]1O[C@@H](N2C=NC3=C2N=CN=C3N)[C@H](O)[C@@H]1OP(=O)([O-])[O-]>>*C(=O)OC[C@H](COP(=O)([O-])OC[C@@H](O)CO)OC(*)=O.CC(C)(COP(=O)([O-])OP(=O)([O-])OC[C@H]1O[C@@H](N2C=NC3=C2N=CN=C3N)[C@H](O)[C@@H]1OP(=O)([O-])[O-])[C@@H](O)C(=O)NCCC(=O)NCCS
Status: approved, chemically balanced.
General form of 14 reaction(s):
- 1-tetradecanoyl-sn-glycero-3-phospho-(1'-sn-glycerol) + hexadecanoyl-CoA = 1-tetradecanoyl-2-hexadecanoyl-sn-glycero-3-phospho-(1'-sn-glycerol) + CoA (RHEA:35855)
- 1-octadecanoyl-sn-glycero-3-phospho-(1'-sn-glycerol) + hexadecanoyl-CoA = 1-octadecanoyl-2-hexadecanoyl-sn-glycero-3-phospho-(1'-sn-glycerol) + CoA (RHEA:35859)
- 1-(9Z-octadecenoyl)-sn-glycero-3-phospho-(1'-sn-glycerol) + hexadecanoyl-CoA = 1-(9Z-octadecenoyl)-2-hexadecanoyl-sn-glycero-3-phospho-(1'-sn-glycerol) + CoA (RHEA:35863)
- 1-hexadecanoyl-sn-glycero-3-phospho-(1'-sn-glycerol) + octadecanoyl-CoA = 1-hexadecanoyl-2-octadecanoyl-sn-glycero-3-phospho-(1'-sn-glycerol) + CoA (RHEA:35887)
- 1-hexadecanoyl-sn-glycero-3-phospho-(1'-sn-glycerol) + (9Z)-octadecenoyl-CoA = 1-hexadecanoyl-2-(9Z-octadecenoyl)-sn-glycero-3-phospho-(1'-sn-glycerol) + CoA (RHEA:35891)
- 1-hexadecanoyl-sn-glycero-3-phospho-(1'-sn-glycerol) + (9Z,12Z)-octadecadienoyl-CoA = 1-hexadecanoyl-2-(9Z,12Z-octadecadienoyl)-sn-glycero-3-phospho-(1'-sn-glycerol) + CoA (RHEA:35895)
- 1-acyl-sn-glycero-3-phospho-(1'-sn-glycerol) + (9Z)-octadecenoyl-CoA = 1-acyl-2-(9Z-octadecenoyl)-sn-glycero-3-phospho-(1'-sn-glycerol) + CoA (RHEA:37619)
- 1-tetradecanoyl-sn-glycero-3-phospho-(1'-sn-glycerol) + (9Z)-octadecenoyl-CoA = 1-tetradecanoyl-2-(9Z-octadecenoyl)-sn-glycero-3-phospho-(1'-sn-glycerol) + CoA (RHEA:37643)
- 1-octadecanoyl-sn-glycero-3-phospho-(1'-sn-glycerol) + (9Z)-octadecenoyl-CoA = 1-octadecanoyl-2-(9Z-octadecenoyl)-sn-glycero-3-phospho-(1'-sn-glycerol) + CoA (RHEA:37647)
- 1-(9Z-octadecenoyl)-sn-glycero-3-phospho-(1'-sn-glycerol) + (9Z)-octadecenoyl-CoA = 1,2-di-(9Z-octadecenoyl)-sn-glycero-3-phospho-(1'-sn-glycerol) + CoA (RHEA:37651)
- 1-octadecanoyl-sn-glycero-3-phospho-(1'-sn-glycerol) + (5Z,8Z,11Z,14Z)-eicosatetraenoyl-CoA = 1-octadecanoyl-2-(5Z,8Z,11Z,14Z-eicosatetraenoyl)-sn-glycero-3-phospho-(1'-sn-glycerol) + CoA (RHEA:37779)
- 1-acyl-sn-glycero-3-phospho-(1'-sn-glycerol) + hexadecanoyl-CoA = 1-acyl-2-hexadecanoyl-sn-glycero-3-phospho-(1'-sn-glycerol) + CoA (RHEA:37807)
- 1-(9Z-octadecenoyl)-sn-glycero-3-phospho-(1'-sn-glycerol) + dodecanoyl-CoA = 1-(9Z-octadecenoyl)-2-dodecanoyl-sn-glycero-3-phospho-(1'-sn-glycerol) + CoA (RHEA:40099)
- 1-hexadecanoyl-sn-glycero-3-phospho-(1'-sn-glycerol) + dodecanoyl-CoA = 1-hexadecanoyl-2-dodecanoyl-sn-glycero-3-phospho-(1'-sn-glycerol) + CoA (RHEA:40107)

Enzymes curated in Swiss-Prot (14 proteins, 8 organisms):
- Homo sapiens (Human): LCLAT1, Lysocardiolipin acyltransferase 1 (Q6UWP7; physiological direction left-to-right; experimental; PMID:19075029); LPCAT1, Lysophosphatidylcholine acyltransferase 1 (Q8NF37; physiological direction left-to-right; by similarity); GPAM, Glycerol-3-phosphate acyltransferase 1, mitochondrial (Q9HCL2; physiological direction left-to-right; experimental; PMID:19075029)
- Rattus norvegicus (Rat): Gpam, Glycerol-3-phosphate acyltransferase 1, mitochondrial (P97564; physiological direction left-to-right; by similarity); Lpcat1, Lysophosphatidylcholine acyltransferase 1 (Q1HAQ0; physiological direction left-to-right; experimental; PMID:16864775)
- Saccharomyces cerevisiae (strain ATCC 204508 / S288c) (Baker's yeast): ALE1, Lysophospholipid acyltransferase (Q08548; experimental; PMID:17890783)
- Bos taurus (Bovine): GPAM, Glycerol-3-phosphate acyltransferase 1, mitochondrial (Q5GJ77; physiological direction left-to-right; by similarity)
- Danio rerio (Zebrafish) (Brachydanio rerio): lpcat1, Lysophosphatidylcholine acyltransferase 1 (Q1LWG4; physiological direction left-to-right; by similarity); lclat1, Lysocardiolipin acyltransferase 1 (Q6NYV8; physiological direction left-to-right; by similarity)
- Gallus gallus (Chicken): LCLAT1, Lysocardiolipin acyltransferase 1 (Q5F3X0; physiological direction left-to-right; by similarity)
- Mus musculus (Mouse): Lpcat1, Lysophosphatidylcholine acyltransferase 1 (Q3TFD2; physiological direction left-to-right; by similarity); Lclat1, Lysocardiolipin acyltransferase 1 (Q3UN02; physiological direction left-to-right; by similarity); Gpam, Glycerol-3-phosphate acyltransferase 1, mitochondrial (Q61586; physiological direction left-to-right; by similarity)
- Sus scrofa (Pig): GPAM, Glycerol-3-phosphate acyltransferase 1, mitochondrial (F1S5L4; physiological direction left-to-right; by similarity)

Literature: PMID:17890783
